A numerical model of the renal distal tubule (CellML model)

Publication: PMID 10362782

This is the CellML description of Chang and Fujita's 1999 numerical model of the renal distal tubule. It should be noted that the initial conditions used in this description represent those in the early distal tubule. For model representations of the late distal tublule, these initial values should be replaced with those listed in the orginal paper for the late distal tubule. The model from the original paper has been modified slightly to include differential equations defining the change in solute concentrations over time. These equations were added to facilitate the use of the CellML code in CMISS. Note that the model is not running correctly in COR or OpenCell and there are unit inconsistencies.
ABSTRACT: A numerical model of the rat distal tubule was developed to simulate water and solute transport in this nephron segment. This model incorporates the following: 1) Na-Cl cotransporter, K-Cl cotransporter, Na channel, K channel, and Cl channel in the luminal membrane; 2) Na-K-ATPase, K channel, and Cl channel in the basolateral membrane; and 3) conductances for Na, K, and Cl in the paracellular pathway. Transport rates were calculated using kinetic equations. Axial heterogeneity was represented by partitioning the model into two subsegments with different sets of model parameters. Model equations derived from the principles of mass conservation and electrical neutrality were solved numerically. Values of the model parameters were adjusted to minimize a penalty function that was devised to quantify the difference between model predictions and experimental results. The developed model could simulate the water and solute transport of the distal tubule in the normal state, as well as in conditions including thiazide or amiloride application and various levels of sodium load and tubular flow rate.
The original paper reference is cited below:
A numerical model of the renal distal tubule, Hangil Chang and Toshiro Fujita, 1999, American Journal of Physiology , 276, F952-F959. PubMed ID: 10362782

Component imported_variables
  values: C_m_Imp = 0.1033 mmol per cm3, C_c_Imp = 0.1124 mmol per cm3, psi_m = -28 millivolt, psi_c = -86.4 millivolt
Component solute_concentrations
  values: C_m_Na = 0.05 mmol per cm3, C_m_K = 0.002 mmol per cm3, C_m_Cl = 0.03 mmol per cm3, C_c_Na = 0.0164 mmol per cm3, C_c_K = 0.1637 mmol per cm3, C_c_Cl = 0.0203 mmol per cm3, C_s_Na = 0.1438 mmol per cm3, C_s_K = 0.00425 mmol per cm3, C_s_Cl = 0.112 mmol per cm3
  d(C_m_Na)/dtime = -(J_mc_Na + J_ms_Na)
  d(C_s_Na)/dtime = J_ms_Na - J_sc_Na
  d(C_c_Na)/dtime = J_mc_Na + J_sc_Na
  d(C_m_K)/dtime = -(J_mc_K + J_ms_K)
  d(C_s_K)/dtime = J_ms_K - J_sc_K
  d(C_c_K)/dtime = J_mc_K + J_sc_K
  d(C_m_Cl)/dtime = -(J_mc_Cl + J_ms_Cl)
  d(C_s_Cl)/dtime = J_ms_Cl - J_sc_Cl
  d(C_c_Cl)/dtime = J_mc_Cl + J_sc_Cl
Component constants
  values: RT = 2.579 J per mmol, F = 96.48 C per mmol, C_s_Imp = 0.04525 mmol per cm3, psi_s = 0 millivolt
Component mc_sodium_flux
  values: P_mc_Na = 3.27e-06 cm per s, J_mc_NaCl_max = 3.21e-05 flux, K_mc_Na_NaCl = 0.0511 mmol per cm3, K_mc_Cl_NaCl = 0.0192 mmol per cm3
  J_mc_Na = J_mc_NaCl + G_mc_Na
  G_mc_Na = P_mc_Na * F * (psi_m - psi_c) / RT * (C_m_Na - C_c_Na * exp((-F) / RT)) / (1 - exp((-F) / RT))
  J_mc_NaCl = J_mc_NaCl_max * (C_m_Na / K_mc_Na_NaCl * C_m_Cl / K_mc_Cl_NaCl - C_c_Na / K_mc_Na_NaCl * C_c_Cl / K_mc_Cl_NaCl) / ((1 + C_m_Na / K_mc_Na_NaCl * C_m_Cl / K_mc_Cl_NaCl) * (1 + C_c_Na / K_mc_Na_NaCl) * (1 + C_c_Cl / K_mc_Cl_NaCl) + (1 + C_c_Na / K_mc_Na_NaCl * C_c_Cl / K_mc_Cl_NaCl) * (1 + C_m_Na / K_mc_Na_NaCl) * (1 + C_m_Cl / K_mc_Cl_NaCl))
Component mc_potassium_flux
  values: J_mc_KCl_max = 6.31e-08 flux, K_mc_K_KCl = 0.053 mmol per cm3, K_mc_Cl_KCl = 0.0213 mmol per cm3, P_mc_K = 4.9e-07 cm per s
  J_mc_K = J_mc_KCl + G_mc_K
  G_mc_K = P_mc_K * F * (psi_m - psi_c) / RT * (C_m_K - C_c_K * exp((-F) / RT)) / (1 - exp((-F) / RT))
  J_mc_KCl = J_mc_KCl_max * (C_m_K / K_mc_K_KCl * C_m_Cl / K_mc_Cl_KCl - C_c_K / K_mc_K_KCl * C_c_Cl / K_mc_Cl_KCl) / ((1 + C_m_K / K_mc_K_KCl * C_m_Cl / K_mc_Cl_KCl) * (1 + C_c_K / K_mc_K_KCl) * (1 + C_c_Cl / K_mc_Cl_KCl) + (1 + C_c_K / K_mc_K_KCl * C_c_Cl / K_mc_Cl_KCl) * (1 + C_m_K / K_mc_K_KCl) * (1 + C_m_Cl / K_mc_Cl_KCl))
Component mc_chloride_flux
  values: P_mc_Cl = 1.43e-06 cm per s
  J_mc_Cl = J_mc_NaCl + J_mc_KCl + G_mc_Cl
  G_mc_Cl = P_mc_Cl * F * (psi_m - psi_c) / RT * (C_m_Cl - C_c_Cl * exp((-F) / RT)) / (1 - exp((-F) / RT))
Component sc_sodium_flux
  values: J_a_max = 2.69e-06 flux, K_Na_ATPase = 0.012 mmol per cm3
  J_sc_Na = (-3) * J_a
  J_a = J_a_max * 1 / (1 + (K_Na_ATPase / C_c_Na)^3)
Component sc_potassium_flux
  values: P_sc_K = 0.000474 cm per s
  J_sc_K = 2 * J_a + G_sc_K
  G_sc_K = P_sc_K * F * (psi_s - psi_c) / RT * (C_s_K - C_c_K * exp((-F) / RT)) / (1 - exp((-F) / RT))
Component sc_chloride_flux
  values: P_sc_Cl = 9.16e-05 cm per s
  J_sc_Cl = G_sc_Cl
  G_sc_Cl = P_sc_Cl * F * (psi_s - psi_c) / RT * (C_s_Cl - C_c_Cl * exp((-F) / RT)) / (1 - exp((-F) / RT))
Component ms_sodium_flux
  values: P_ms_Na = 4.8e-06 cm per s
  J_ms_Na = G_ms_Na
  G_ms_Na = P_ms_Na * F * (psi_m - psi_s) / RT * (C_m_Na - C_s_Na * exp((-F) / RT)) / (1 - exp((-F) / RT))
Component ms_potassium_flux
  values: P_ms_K = 4.8e-06 cm per s
  J_ms_K = G_ms_K
  G_ms_K = P_ms_K * F * (psi_m - psi_s) / RT * (C_m_K - C_s_K * exp((-F) / RT)) / (1 - exp((-F) / RT))
Component ms_chloride_flux
  values: P_ms_Cl = 2.4e-06 cm per s
  J_ms_Cl = G_ms_Cl
  G_ms_Cl = P_ms_Cl * F * (psi_m - psi_s) / RT * (C_m_Cl - C_s_Cl * exp((-F) / RT)) / (1 - exp((-F) / RT))
Component total_transepithelial_sodium_flux
  J_Na = J_mc_Na + J_ms_Na
Component total_transepithelial_potassium_flux
  J_K = J_mc_K + J_ms_K
Component total_transepithelial_chloride_flux
  J_Cl = J_mc_Cl + J_ms_Cl
Component osmolarities
  Osm_m = C_m_Na + C_m_K + C_m_Cl + C_m_Imp
  Osm_c = C_c_Na + C_c_K + C_c_Cl + C_c_Imp
  Osm_s = C_s_Na + C_s_K + C_s_Cl + C_s_Imp
Component mc_transepithelial_volume_flux
  values: L_mc_v = 5.22e-09 cm per s mmHg
  J_mc_v = L_mc_v * RT * (Osm_m - Osm_c)
Component ms_transepithelial_volume_flux
  values: L_ms_v = 0 cm per s mmHg
  J_ms_v = L_ms_v * RT * (Osm_m - Osm_s)
Component sc_transepithelial_volume_flux
  values: L_sc_v = 5.22e-07 cm per s mmHg
  J_sc_v = L_sc_v * RT * (Osm_s - Osm_c)
Component total_transepithelial_volume_flux
  J_v = J_mc_v + J_ms_v